CTL cytotoxic activity disruption
Key event 2326, AOP-Wiki

Level of organisation: Cellular
Upstream events: Increased of Treg/Th17 cell ratio
Downstream events: Increased, tumor growth

Part of:
- AhR activation leading to cancer progression via immunosuppression (AOP 578, as key event)

How it works:
CTLs or CD8+ T cells are key components of the adaptive immune system, playing a crucial role in protecting against viral infections, bacteria, and tumor development. In the context of cancer, CTLs kill tumor cells after recognizing tumor-derived peptides presented on MHC class I molecules through their T-cell receptor. Upon activation, CTLs form an immunological synapse with the target cell (including cancer cells) and deploy three main killing pathways(Raskov et al., 2021): first, these cells can kill target cells indirectly through the release of cytokine factors like TNFα or IFN-γ (Hoekstra et al., 2024). Second, in the granule exocytosis pathway, CTLs release perforin, which forms pores in the tumor cell membrane, allowing granzymes to enter and trigger caspase-dependent apoptosis. Finally, in the death receptor pathway, CTLs express Fas ligand (FasL) that binds Fas (CD95) on the cell surface of tumor cells, activating their extrinsic apoptotic cascade (Preglej and Ellmeier, 2022).
However, the cancer cells can deactivate and inhibit CTLs, and, as a result, facilitate the tumor immune evasion. In this context, the effectiveness of CTLs is hindered by immunosuppressive mechanisms involving cancer-associated fibroblasts, M2 macrophages, and particularly regulatory T cells (Tregs), which can block the CTLs cytotoxic activity through the TGF-β pathway (Chen et al., 2005). Alternatively, continuous antigenic stimulation also leads to CTLs exhaustion, generating heterogeneous subpopulations, some of which remain responsive to immune checkpoint blockade (Chen et al., 2024).
Anti-cancer therapies targeting PD1/PD-L1 aim to restore CTLs function. Combined approaches, such as inhibiting the ICoS (Inducible Co-Stimulator) pathway before a PD1 therapy, are promising (Geels et al., 2024). Finally, the adoption of genetically engineered CTLs (CAR-T) is an example of advances in enhancing their specificity and tumor-killing efficacy (Brudno et al., 2024).

References:
Brudno, J. N., Maus, M. V. and Hinrichs, C. S. (2024). CAR T Cells and T-Cell Therapies for Cancer. JAMA 332, 1924–1935. https://doi.org/10.1001/jama.2024.19462.
Chen, M.-L., Pittet, M. J., Gorelik, L. et al. (2005). Regulatory T cells suppress tumor-specific CD8 T cell cytotoxicity through TGF-β signals in vivo. Proceedings of the National Academy of Sciences 102, 419–424. https://doi.org/10.1073/pnas.0408197102.
Chen, Y., Yu, D., Qian, H. et al. (2024). CD8+ T cell-based cancer immunotherapy. J Transl Med 22, 394. https://doi.org/10.1186/s12967-024-05134-6.
Geels, S. N., Moshensky, A., Sousa, R. S. et al. (2024). Interruption of the Intratumor CD8+ T cell:Treg Crosstalk Improves the Efficacy of PD-1 Immunotherapy. Cancer Cell 42, 1051-1066.e7. https://doi.org/10.1016/j.ccell.2024.05.013.
Hoekstra, M. E., Slagter, M., Urbanus, J. et al. (2024). Distinct spatiotemporal dynamics of CD8+ T cell-derived cytokines in the tumor microenvironment. Cancer Cell 42, 157-167.e9. https://doi.org/10.1016/j.ccell.2023.12.010.
Preglej, T. and Ellmeier, W. (2022). CD4+ Cytotoxic T cells – Phenotype, Function and Transcriptional Networks Controlling Their Differentiation Pathways. Immunology Letters 247, 27–42. https://doi.org/10.1016/j.imlet.2022.05.001.
Raskov, H., Orhan, A., Christensen, J. P. et al. (2021). Cytotoxic CD8+ T cells in cancer and cancer immunotherapy. Br J Cancer 124, 359–367. https://doi.org/10.1038/s41416-020-01048-4.